Reaction: (1R,4S)-menthone + NADP(+) = H(+) + (R)-pulegone + NADPH
Mass and charge balanced.
Compounds:
- (1R,4S)-menthone (MNXM1107651; chebi:15410), C10H18O, charge 0, SMILES CC(C)[C@@H]1CC[C@@H](C)CC1=O
- NADP(+) (MNXM5; chebi:58349), C21H25N7O17P3, charge -3, SMILES NC(=O)C1=CC=C[N+]([C@@H]2O[C@H](COP(=O)([O-])OP(=O)([O-])OC[C@H]3O[C@@H](N4C=NC5=C4N=CN=C5N)[C@H](OP(=O)([O-])[O-])[C@@H]3O)[C@@H](O)[C@H]2O)=C1
- H(+) (MNXM1; mnx:PROTON), H, charge 1, SMILES [H+]
- (R)-pulegone (MNXM727904; chebi:35596), C10H16O, charge 0, SMILES CC(C)=C1CC[C@@H](C)CC1=O
- NADPH (MNXM738702; chebi:57783), C21H26N7O17P3, charge -4, SMILES NC(=O)C1=CN([C@@H]2O[C@H](COP(=O)([O-])OP(=O)([O-])OC[C@H]3O[C@@H](N4C=NC5=C4N=CN=C5N)[C@H](OP(=O)([O-])[O-])[C@@H]3O)[C@@H](O)[C@H]2O)C=CC1

The same reaction in each source database:
- KEGG: Pulegone + NADPH + H+ <=> (-)-Menthone + NADP+
- MetaCyc: (-)-menthone + NADP+ <= (+)-pulegone + NADPH + H+
- Rhea: (1R,4S)-menthone + NADP(+) = (R)-pulegone + NADPH + H(+)
- ModelSEED: NADPH + H+ + Pulegone = NADP + l-Menthone

Names: (-)-menthone:NADP+ oxidoreductase; (+)-pulegone reductase
EC numbers: 1.3.1.81 ((+)-pulegone reductase)
Source identifiers: KEGG R06419, MetaCyc RXN-5163, Rhea 25641, ModelSEED rxn39715
MetaNetX MNXR110235
